# CoV Papain-like protease
Class: protein
Family: Coronavirus (CoV) proteins

Ligands:
- 4-hydroxybenzaldehyde (allosteric modulator, inhibition; pIC50 5.4; sars-cov-2; PMID 35620927)
- GRL-0617 (inhibitor, binding; pKd 5.0; sars-cov-2; PMID 33979649)
- GRL-0617 (inhibitor, inhibition; pIC50 5.6-5.6; sars-cov-2; PMID 32428392, 33531496)
- GRL-0617 (inhibitor, inhibition; pIC50 6.2; sars-cov; PMID 18852458)
- Jun12682 (inhibitor, inhibition; pIC50 7.4; sars-cov-2; PMID 38547259)
- ML364 (inhibitor, inhibition; sars-cov-2; PMID 38055802)
- MR1–114 (inhibitor, inhibition; pIC50 7.4; sars-cov-2; PMID 41886743)
- PF-07957472 (inhibitor, inhibition; pKi 8.7; sars-cov-2)
- PLpro inhibitor 7 [PMID: 36977673] (inhibitor, inhibition; pIC50 7.0; sars-cov-2; PMID 36977673)
- SB-140 (inhibitor, inhibition; pIC50 8.6; sars-cov-2; PMID 41557701)
- WEHI-P8 (inhibitor, inhibition; pIC50 7.9; sars-cov-2; PMID 40180914)
- XR8-23 (inhibitor, binding; pKd 6.6; sars-cov-2; PMID 34665619)
- XR8-23 (inhibitor, inhibition; pIC50 6.4; sars-cov-2; PMID 34665619)
- XR8-24 (inhibitor, binding; pKd 6.4; sars-cov-2; PMID 34665619)
- XR8-24 (inhibitor, inhibition; pIC50 6.4; sars-cov-2; PMID 34665619)
- compound 12 [PMID: 38150587] (inhibitor, inhibition; pIC50 6.2; sars-cov-2; PMID 38150587)
- compound 19 [PMID: 33979649] (inhibitor, binding; pKd 5.6; sars-cov-2; PMID 33979649)
- compound 19 [PMID: 33979649] (inhibitor, inhibition; pIC50 6.4; sars-cov-2; PMID 33979649)
- compound 4 [PMID: 33531496] (inhibitor, inhibition; pIC50 4.4; sars-cov-2; PMID 33531496)
- compound 46 [PMID: 41521555] (inhibitor, inhibition; pIC50 6.4; sars-cov-2; PMID 41521555)
- ebselen (inhibitor, inhibition; pIC50 5.7; sars-cov-2)
- compound 1 [PMID: 36902093] (binding; pKi 6.0; sars-cov-2; PMID 36902093)